Causal activity model. Organism: Saccharomyces cerevisiae S288C.

1. activity of FUN30 [PMID 33141948]
   is causally upstream of or within step 2 (chromatin remodeling) [PMID 33141948]

2. chromatin remodeling
   part of: DNA damage response (input camptothecin) [PMID 33141948]

Gene products: FUN30

Model: enabled by FUN30 Scer